KCNQ1: pathway-derived functional interactions
Reactome functional interaction network. Organism: Homo sapiens.

- KCNQ1 is functionally linked, without direction, to [same complex] AKAP9, KCNAB1, KCNAB2, KCNAB3, KCNE1, KCNE2.